O,O-diethyl O-3,5,6-trichloro-2-pyridyl phosphate
Gallus gallus, Comparative Toxicogenomics Database, MeSH C009618

O,O-diethyl O-3,5,6-trichloro-2-pyridyl phosphate results in decreased activity of protein:
- ACHE, PNPLA6 (PMID 24395470)
